Reaction: Met-Leu-Glu + formate = N-Formyl-Met-Leu-Glu + H2O
Not balanced or not checked.
Compounds:
- Met-Leu-Glu (MNXM168318; sabiorkM:28769), C16H29N3O6S, charge 0, SMILES CSCCC(N)C(O)=NC(CC(C)C)C(O)=NC(CCC(=O)O)C(=O)O
- formate (MNXM39; chebi:15740), CHO2, charge -1, SMILES [H]C(=O)[O-]
- N-Formyl-Met-Leu-Glu (MNXM168545; sabiorkM:28770)
- H2O (WATER; mnx:WATER), H2O, charge 0, SMILES [H]O[H]

The same reaction in each source database:
- SABIO-RK: H2O + N-Formyl-Met-Leu-Glu = Formate + Met-Leu-Glu

Names: peptide deformylase
EC numbers: 3.5.1.88 (peptide deformylase)
Source identifiers: SABIO-RK 13373
MetaNetX MNXR131989
